Organism: Acidiphilium cryptum (strain JF-5)

Sub-pathway: 5-amino-1-(5-phospho-D-ribosyl)imidazole from N(2)-formyl-N(1)-(5-phospho-D-ribosyl)glycinamide
Step 1 of 2: Phosphoribosylformylglycinamidine synthase subunit PurL, gene purL (Acry_2665), UniProt A5G1X4, EC 6.3.5.3
  N(2)-formyl-N(1)-(5-phospho-beta-D-ribosyl)glycinamide + L-glutamine + ATP + H2O = 2-formamido-N(1)-(5-O-phospho-beta-D-ribosyl)acetamidine + L-glutamate + ADP + phosphate + H(+) [RHEA:17129]
  Location: Cytoplasm
  Function: Part of the phosphoribosylformylglycinamidine synthase complex involved in the purines biosynthetic pathway. Catalyzes the ATP-dependent conversion of formylglycinamide ribonucleotide (FGAR) and glutamine to yield formylglycinamidine ribonucleotide (FGAM) and glutamate. The FGAM synthase complex is composed of three subunits. PurQ produces an ammonia molecule by converting glutamine to glutamate. PurL transfers the ammonia molecule to FGAR to form FGAM in an ATP-dependent manner. PurS interacts with PurQ and PurL and is thought to assist in the transfer of the ammonia molecule from PurQ to PurL.
  Evidence for the pathway: by sequence model

Sub-pathway: 5-amino-1-(5-phospho-D-ribosyl)imidazole-4-carboxamide from 5-amino-1-(5-phospho-D-ribosyl)imidazole-4-carboxylate
Step 1 of 2: Phosphoribosylaminoimidazole-succinocarboxamide synthase, gene purC (Acry_0393), UniProt A5FVI6, EC 6.3.2.6
  5-amino-1-(5-phospho-D-ribosyl)imidazole-4-carboxylate + L-aspartate + ATP = (2S)-2-[5-amino-1-(5-phospho-beta-D-ribosyl)imidazole-4-carboxamido]succinate + ADP + phosphate + 2 H(+) [RHEA:22628]
  Evidence for the pathway: by sequence model

Sub-pathway: 5-formamido-1-(5-phospho-D-ribosyl)imidazole-4-carboxamide from 5-amino-1-(5-phospho-D-ribosyl)imidazole-4-carboxamide (10-formyl THF route)
Step 1 of 1: Bifunctional purine biosynthesis protein PurH, gene purH (Acry_0027), UniProt A5FUH4, EC 2.1.2.3, 3.5.4.10
  (6R)-10-formyltetrahydrofolate + 5-amino-1-(5-phospho-beta-D-ribosyl)imidazole-4-carboxamide = 5-formamido-1-(5-phospho-D-ribosyl)imidazole-4-carboxamide + (6S)-5,6,7,8-tetrahydrofolate [RHEA:22192]
  IMP + H2O = 5-formamido-1-(5-phospho-D-ribosyl)imidazole-4-carboxamide [RHEA:18445]
  Evidence for the pathway: by sequence model

Sub-pathway: IMP from 5-formamido-1-(5-phospho-D-ribosyl)imidazole-4-carboxamide
Step 1 of 1: Bifunctional purine biosynthesis protein PurH, gene purH (Acry_0027), UniProt A5FUH4, EC 2.1.2.3, 3.5.4.10
  (6R)-10-formyltetrahydrofolate + 5-amino-1-(5-phospho-beta-D-ribosyl)imidazole-4-carboxamide = 5-formamido-1-(5-phospho-D-ribosyl)imidazole-4-carboxamide + (6S)-5,6,7,8-tetrahydrofolate [RHEA:22192]
  IMP + H2O = 5-formamido-1-(5-phospho-D-ribosyl)imidazole-4-carboxamide [RHEA:18445]
  Evidence for the pathway: by sequence model

Pathway: IMP biosynthesis via de novo pathway (purine metabolism) in Acidiphilium cryptum (strain JF-5).
